Organism: Homo sapiens
Source: CollecTRI2
Regulator class: transcription cofactor
Content: signed links from curated resources and from text mining of abstracts (ExTRI2); counts in brackets are statements of an increase or a decrease

Activated targets (12):
- AREG (amphiregulin): ExTRI2 (4 up, 0 down); PMID 19185385, 26805187, 35251626, 23975434, 27393417
- CTNNB1 (catenin beta 1): ExTRI2; PMID 33597243
- EGFR (epidermal growth factor receptor): ExTRI2 (2 up, 0 down); PMID 19185385, 23975434
- FOS (Fos proto-oncogene, AP-1 transcription factor subunit): ExTRI2; PMID 19164581
- HES1 (hes family bHLH transcription factor 1): ExTRI2, SIGNOR (8 up, 0 down); PMID 12386158, 17551948, 12370315, 12539049, 24714697, 36198031, 17143565
- HES5 (hes family bHLH transcription factor 5): ExTRI2; PMID 17143565, 14720503
- HES7 (hes family bHLH transcription factor 7): ExTRI2; PMID 21119597
- HEY1 (hes related family bHLH transcription factor with YRPW motif 1): ExTRI2; PMID 21119597
- JUN (Jun proto-oncogene, AP-1 transcription factor subunit): ExTRI2; PMID 19164581
- LINC01152 (long independently transcribed non-coding RNA 1152): ExTRI2; PMID 33483471
- NOTCH1 (notch receptor 1): SIGNOR (2 up, 0 down); PMID 12370315
- NR4A2 (nuclear receptor subfamily 4 group A member 2): ExTRI2; PMID 24714697, 24035723

Repressed targets (1):
- LINC00473 (long independently transcribed non-coding RNA 473): ExTRI2 (3 up, 1 down); PMID 29353885

Targets with no sign in the literature, given a positive sign by the database's default rules (4):
- CREB1 (cAMP responsive element binding protein 1): ExTRI2; PMID 18486532
- FLT1 (fms related receptor tyrosine kinase 1): ExTRI2; PMID 24714697
- CD274 (CD274 molecule): ExTRI2; PMID 38091884
- ASCL1 (achaete-scute family bHLH transcription factor 1): ExTRI2; PMID 14720503

Regulator: MAML2 (mastermind like transcriptional coactivator 2)
